Pathway: fatty acid biosynthesis
Organism: Streptococcus pneumoniae (strain JJA)

Class: Lipid metabolism

Member: Beta-ketoacyl-[acyl-carrier-protein] synthase III, gene fabH (SPJ_0403), UniProt C1CCI2, EC 2.3.1.180
  malonyl-[ACP] + acetyl-CoA + H(+) = 3-oxobutanoyl-[ACP] + CO2 + CoA [RHEA:12080]
  Location: Cytoplasm
  Function: Catalyzes the condensation reaction of fatty acid synthesis by the addition to an acyl acceptor of two carbons from malonyl-ACP. Catalyzes the first condensation reaction which initiates fatty acid synthesis and may therefore play a role in governing the total rate of fatty acid production. Possesses both acetoacetyl-ACP synthase and acetyl transacylase activities. Its substrate specificity determines the biosynthesis of branched-chain and/or straight-chain of fatty acids.
  Evidence for the pathway: by sequence model
